Vmn1r30 (MGI:MGI:2159458)
GO-CAM causal activity model. Organism: Mus musculus.

Annotated activities:
- Vmn1r30 acts causally upstream of or within response to pheromone [sequence similarity: PMID 11802169]
- Vmn1r30 acts causally upstream of or within sensory perception of chemical stimulus [author statement supported by traceable reference: PMID 11116090]
- Vmn1r30 has pheromone binding [sequence similarity: PMID 11802169]
- Vmn1r30 has pheromone receptor activity [sequence similarity: PMID 11802169]
- Vmn1r30 has signaling receptor activity [sequence similarity: PMID 11116090]
Other statements:
- Vmn1r30 (located in plasma membrane) [sequence similarity: PMID 11802169]